# Emaravirus RNA-directed RNA polymerase
KEGG ortholog K26641
Symbol: RdRp

Functional classification:
* KEGG Orthology (KO) > Not Included in Pathway or Brite > Unclassified: genetic information processing > Viral proteins
